# MAP3K11
Type: protein
Organism: Homo sapiens
Identifier: Q16584
Protein name: Mitogen-activated protein kinase kinase kinase 11

Curated causal relations that act on it:
- MAPK8IP3 (C-Jun-amino-terminal kinase-interacting protein 3) up-regulates MAP3K11 by binding.
  Evidence (PMID 10629060; Homo sapiens, neuron, brain): These data demonstrate that jip3 interacts with proteins that can form a mapk signaling module, including jnk, mkk7, and mlk3jip3 increases mlk3-stimulated jnk activity.
- SH3RF1 (E3 ubiquitin-protein ligase SH3RF1) up-regulates MAP3K11 by binding.
  Evidence (PMID 12514131; Homo sapiens, neuron): Taken together, these findings support a model in which apoptotic stimuli or posh overexpression induce direct association between posh and inactive mlks.
- CDK2 (Cyclin-dependent kinase 2) up-regulates the activity of MAP3K11 by phosphorylation at Ser770 (LISRPRPsPLRSRID).
  Evidence (PMID 35843311; in vitro): Using in vitro kinase assays and phosphomutants, we determined that CDK1 phosphorylates MLK3 on Ser548 and decreases MLK3 activity during mitosis, whereas CDK2 phosphorylates MLK3 on Ser770 and increases MLK3 activity during G1/S and G2 phases.
- GSK3B (Glycogen synthase kinase-3 beta) up-regulates the activity of MAP3K11 by phosphorylation at Ser793 (PRPSPLPsPQPAPRR), Ser789 (VSAGPRPsPLPSPQP).
  Evidence (PMID 17711861; Homo sapiens, HEK-293 cell): The activation of MLK3 by GSK-3beta occurred via phosphorylation of MLK3 on two amino acid residues, Ser(789) and Ser(793), that are located within the C-terminal regulatory domain of MLK3.
  Evidence (PMID 20005250; Homo sapiens): Further, investigation revealed that MLK3 was phosphorylated at two residues Ser789 and Ser793 by GSK3beta. When, these two sites on MLK3 were mutated to non-phosphorable Ala, the activation of MLK3 by GSK3β was blocked, and neuronal cell death upon NGF withdrawal also prevented ( xref ).
  Evidence (PMID 20005250; Homo sapiens): Further, investigation revealed that MLK3 was phosphorylated at two residues Ser789 and Ser793 by GSK3β ( xref ). When, these two sites on MLK3 were mutated to non-phosphorable Ala, the activation of MLK3 by GSK3β was blocked, and neuronal cell death upon NGF withdrawal also prevented ( xref ).
- MAP3K11 (Mitogen-activated protein kinase kinase kinase 11) up-regulates MAP3K11 by phosphorylation at Ser281 (WHKTTQMsAAGTYAW), Thr277 (LAREWHKtTQMSAAG).
  Evidence (PMID 11053428; Homo sapiens): These residues within the activation loop are critical for mlk-3 autophosphorylation and activation. In addition, when the thr277 and ser281 residues were mutated to negatively charged glutamic acid to mimic phosphorylated serine/threonine residues, the resulting mutants were fully functional, implying that these two residues may serve as the autophosphorylation sites.
- MAP4K1 (Mitogen-activated protein kinase kinase kinase kinase 1) up-regulates MAP3K11 by phosphorylation at Ser281 (WHKTTQMsAAGTYAW).
  Evidence (PMID 11053428; Homo sapiens): Hpk1 also phosphorylated mlk-3 activation loop in vitro, and ser281 was found to be the major phosphorylation site, indicating that hpk1 also activates mlk-3 via phosphorylation of the kinase activation loop.
- MAP4K4 (Mitogen-activated protein kinase kinase kinase kinase 4) up-regulates the activity of MAP3K11 by phosphorylation at Thr738 (EEEPRGGtVSPPPGT).
  Evidence (PMID 34511598; Homo sapiens, HEK-293 cell): The MAP4K4 and MLK3 associates with each other, and MAP4K4 phosphorylates MLK3 on Thr738 and increases MLK3 kinase activity and downstream signaling.
- AKT (protein family: AKT1, AKT2, AKT3) down-regulates MAP3K11 by phosphorylation at Ser674 (PGRERGEsPTTPPTP).
  Evidence (PMID 12458207; Homo sapiens, neuron): Negative regulation of mixed lineage kinase 3 by protein kinase b/akt leads to cell survivalthe expression of activated akt1 inhibits mlk3-mediated cell death in a manner dependent on serine 674 phosphorylation.
- AKT1 (RAC-alpha serine/threonine-protein kinase) down-regulates MAP3K11 by phosphorylation at Ser674 (PGRERGEsPTTPPTP).
  Evidence (PMID 12458207; Homo sapiens, neuron): Negative regulation of mixed lineage kinase 3 by protein kinase b/akt leads to cell survivalthe expression of activated akt1 inhibits mlk3-mediated cell death in a manner dependent on serine 674 phosphorylation.
- CDK1 (Cyclin-dependent kinase 1) down-regulates the activity of MAP3K11 by phosphorylation at Ser548 (GQAWGRQsPRRLEDS).
  Evidence (PMID 35843311; in vitro): Using in vitro kinase assays and phosphomutants, we determined that CDK1 phosphorylates MLK3 on Ser548 and decreases MLK3 activity during mitosis, whereas CDK2 phosphorylates MLK3 on Ser770 and increases MLK3 activity during G1/S and G2 phases.
- MAPK14 (Mitogen-activated protein kinase 14) down-regulates MAP3K11 by phosphorylation.
  Evidence (PMID 20626350; Homo sapiens): Jnk and p38 mapk activation have antagonistic effects in many cases. From a mechanicistic point of view, the p38 mapk pathway can negatively regulate jnk activity at the level of map3ks, either by phosphorylating mlk3 or the tak1 regulatory subunit tab2